The Hemolysin III (Hly III) Family (TC 1.C.113)

Transporter Classification Database family. Class 1: Channels/Pores; subclass 1.C: Pore-Forming Toxins (Proteins and Peptides). 15 transport systems.

1.C.113.1.1  The Hly III protein Bacteria Hly III of Bacillus cereus
  Substrates: molecule
  Protein: hly-III (P54176) - Hemolysin-3 - Bacillus cereus - 7 TMS - Cell membrane / Multi-pass membrane protein
  PMIDs: 7495855
  Pfam: PF03006

1.C.113.1.2  Hemolysin III-like protein of 229 aas
  Example: Hemolysin III-like protein of Borrelia miyamotoi [Spirochaetes]
  Substrates: molecule
  Protein: W5SJL7 - Conserved membrane protein (Hemolysin III-like protein) - Borrelia miyamotoi FR64b - 7 TMS

1.C.113.1.3  Hemolysin D channel protein of the hemolysin III family
  Example: Hemolysin D of Pseudomonas stutzeri [Proteobacteria]
  Substrates: molecule
  Protein: A4VGV1 - Channel protein, hemolysin III family - Pseudomonas stutzeri (strain A1501) - 7 TMS

1.C.113.1.4  Hemolysin III of 205 aas
  Example: Hemolysin of Thermus thermophilus [Deinococcus/Thermus]
  Substrates: molecule
  Protein: trhA (Q5SI73) - Putative hemolysin - Thermus thermophilus (strain HB8 / ATCC 27634 / DSM 579) - 7 TMS

1.C.113.1.5  Hemolysin III-like protein of 407 aas
  Example: Hemolysin of Galdieria sulphuraria (Red alga) [Algae]
  Substrates: molecule
  Protein: Gasu_60990 (M2WR23) - Hemolysin III-like protein isoform 1 - Galdieria sulphuraria (Red alga) - 7 TMS

1.C.113.1.6  Putative hemolysin III of 262 aas
  Example: Hemolysin of Corynebacterium diphtheriae [Actinobacteria]
  Substrates: molecule
  Protein: H2HWQ5 - Putative membrane protein - Corynebacterium diphtheriae (strain HC04) - 7 TMS

1.C.113.1.7  Hemolysin of 282 aas, HlyIII; forms pores of ~3.2 nm for solutes and ions (Wunderlich 2022).
  Example: Hemolysin of Plasmodium falciparum [Alveolata]
  Substrates: ion, molecule
  Protein: W7FB61 - Uncharacterized protein - Plasmodium falciparum Santa Lucia - 7 TMS

1.C.113.1.8  Adiponectin receptor protein of 340 aas
  Example: Adiponectin receptor of Trypanosoma cruzi [Euglenozoa]
  Substrates: molecule
  Protein: K4E118 - Uncharacterized protein - Trypanosoma cruzi - 8 TMS

1.C.113.1.9  The adiponectin receptor 1 or ADIPOQ, an essential hormone secreted by adipocytes that regulates glucose and lipid metabolism (Tanabe et al. 2015; Yamauchi et al. 2003. Required for normal glucose and fat homeostasis and for maintaining a normal body weight. ADIPOQ-binding activates a signaling cascade that leads to increased AMPK activity, and ultimately to increased fatty acid oxidation, increased glucose uptake and decreased gluconeogenesis. Has high affinity for globular adiponectin and low affinity for full-length adiponectin. The 3-d structure revealed ceramidase activity for both ADIPOR1 and ADIPOR2; however, the two structures are substantially different (Vasiliauskaité-Brooks et al. 2017). It may function with adiponectin to stimulate cholesterol efflux via ABCA1 (Hafiane et al. 2019). The Tyr-Pro dipeptide may function as an AdipoR1 agonist (Lee et al. 2021).
  Example: ADIPOR1 of Homo sapiens [Animals]
  Protein: ADIPOR1 (Q96A54) - Adiponectin receptor protein 1 - Homo sapiens (Human) - 7 TMS - Cell membrane / Multi-pass membrane protein
  Structures: 3WXV, 5LXG, 6KRZ, 6KS0

1.C.113.1.10  YqfA protein of unknown function. It may play a role in furfural resistance (Miller et al. 2009).
  Example: YqfA of E. coli
  Substrates: furfural
  Protein: yqfA (P67153) - UPF0073 inner membrane protein YqfA - Escherichia coli (strain K12) - 7 TMS - Cell inner membrane / Multi-pass membrane protein

1.C.113.1.11  ADIPOR2 of 387 aas and 7 TMSs. It may funtion in promoting cholesterol efflux together with ADIPOR1 and adiponectin (Hafiane et al. 2019).
  Example: Adiponectin receptor 2, ADIPOR2, of Homo sapiens
  Protein: ADIPOR2 (Q86V24) - Adiponectin receptor protein 2 - Homo sapiens (Human) - 7 TMS - Cell membrane / Multi-pass membrane protein
  Structures: 5LWY, 5LX9, 5LXA, 6KS1

1.C.113.1.12  Progestin (P4) receptor beta of 354 aas and 8 TMSs. It couples to G proteins (Petersen et al. 2013). It seems to act through a Gi mediated pathway and may be involved in oocyte maturation (Petersen et al. 2013). Also binds dehydroepiandrosterone (DHEA), pregnanolone, pregnenolone and allopregnanolone (Pang et al. 2013).
  Example: Progesterone receptor of Homo sapiens
  Protein: PAQR8 (Q8TEZ7) - Membrane progestin receptor beta - Homo sapiens (Human) - 8 TMS - Cell membrane / Multi-pass membrane protein

1.C.113.2.1  The monocyte to macrophage differentiation protein (MMDP) Animals MMDP of Homo sapiens
  Substrates: molecule
  Protein: MMD (Q15546) - Monocyte to macrophage differentiation factor - Homo sapiens (Human) - 7 TMS - Late endosome membrane / Multi-pass membrane protein
  OMIM: 604467
  PMIDs: 7503749, 16044242, 14702039, 15489334
  Pfam: PF03006

1.C.113.2.2  Monocyte to macrophage differentiation factor 2 of 363 aas and 7 TMSs
  Example: Hemolysin homologue of Culex quinquefasciatus (Southern house mosquito) (Culex pungens) [Animals]
  Substrates: molecule
  Protein: B0XDW7 - Monocyte to macrophage differentiation factor 2 - Culex quinquefasciatus (Southern house mosquito) - 7 TMS

1.C.113.2.3  Progestin and adipoQ receptor family member 10, PAQR10, of 270 aas and 7 TMSs. Also called Monocyte to macrophage differentiation factor 2, MMD2. PAQR10 is structurally related to some bacterial hemolysins, pore-forming virulence factors that target mitochondria and regulate apoptosis (Góñez et al. 2008).
  Example: PAQR10 of Homo sapiens
  Substrates: molecule
  Protein: MMD2 (Q8IY49) - Monocyte to macrophage differentiation factor 2 - Homo sapiens (Human) - 6 TMS - Golgi apparatus membrane / Multi-pass membrane protein